Organism: Streptococcus agalactiae serotype V (strain ATCC BAA-611 / 2603 V/R)

Sub-pathway: L-glutamate 5-semialdehyde from L-glutamate
Step 1 of 2: Glutamate 5-kinase, gene proB (SAG0283), UniProt P65795, EC 2.7.2.11
  L-glutamate + ATP = L-glutamyl 5-phosphate + ADP [RHEA:14877]
  Location: Cytoplasm
  Function: Catalyzes the transfer of a phosphate group to glutamate to form L-glutamate 5-phosphate.
  Evidence for the pathway: by sequence model
Step 2 of 2: Gamma-glutamyl phosphate reductase, gene proA (SAG0284), UniProt Q8E1R9, EC 1.2.1.41
  L-glutamate 5-semialdehyde + phosphate + NADP(+) = L-glutamyl 5-phosphate + NADPH + H(+) [RHEA:19541]
  Location: Cytoplasm
  Evidence for the pathway: by sequence model

Pathway: L-proline biosynthesis (amino-acid biosynthesis) in Streptococcus agalactiae serotype V (strain ATCC BAA-611 / 2603 V/R).
